tritetradecanoylglycerol + H2O = 2,3-ditetradecanoyl-sn-glycerol + tetradecanoate + H(+)
Rhea reaction RHEA:40623

Left side:
- tritetradecanoylglycerol [trimyristin]: CHEBI:77391; formula C45H86O6, charge 0; SMILES CCCCCCCCCCCCCC(=O)OCC(COC(=O)CCCCCCCCCCCCC)OC(=O)CCCCCCCCCCCCC
- H2O [water]: CHEBI:15377; formula H2O, charge 0; SMILES O
Right side:
- 2,3-ditetradecanoyl-sn-glycerol [2,3-dimyristoyl-sn-glycerol]: CHEBI:77392; formula C31H60O5, charge 0; SMILES CCCCCCCCCCCCCC(=O)OC[C@@H](CO)OC(=O)CCCCCCCCCCCCC
- tetradecanoate: CHEBI:30807; formula C14H27O2, charge -1; SMILES CCCCCCCCCCCCCC(=O)[O-]
- H(+) [hydron]: CHEBI:15378; formula H, charge 1; SMILES [H+]
Reaction SMILES (left to right): CCCCCCCCCCCCCC(=O)OCC(COC(=O)CCCCCCCCCCCCC)OC(=O)CCCCCCCCCCCCC.[H]O[H]>>CCCCCCCCCCCCCC(=O)OC[C@@H](CO)OC(=O)CCCCCCCCCCCCC.CCCCCCCCCCCCCC(=O)[O-].[H+]
Status: approved, chemically balanced.
Specific form of: a triacyl-sn-glycerol + H2O = a 2,3-diacyl-sn-glycerol + a fatty acid + H(+) (RHEA:38499)

Literature: PMID:7078358
